Organism: Homo sapiens
EC: 2.3.1.199
Specific function: Condensing enzyme that catalyzes the synthesis of saturated and polyunsaturated very long chain fatty acids. Highest activity toward C18 acyl-CoAs, especially C18:3(n-3) acyl-CoAs and C18:3(n-6)-CoAs. Also active toward C20:4-, C18:0-, C18:1-, C18:2- and C16:0-CoAs, and weakly toward C20:0-CoA. Little or no activity toward C22:0-, C24:0-, or C26:0-CoAs.

## Reactions
A very-long-chain acyl-CoA+Malonyl-CoA = Coenzyme A+a very-long-chain 3-oxoacyl-CoA+CO(2) (experimental data)
Malonyl-CoA+Acyl-CoA = 3-Oxoacyl-CoA+Coenzyme A+Carbon dioxide (experimental data; R09419)

## Associated metabolites
Malonyl-CoA; Coenzyme A; Carbon dioxide

## Pathways
Fatty acid elongation (map00062)

## Gene Ontology
Biological process: fatty acid elongation, polyunsaturated fatty acid; very long-chain fatty acid biosynthetic process; fatty acid elongation, saturated fatty acid; triglyceride biosynthetic process; long-chain fatty-acyl-CoA biosynthetic process
Cellular component: integral to membrane; endoplasmic reticulum membrane
Molecular function: transferase activity

Protein: Elongation of very long chain fatty acids protein 7 (gene ELOVL7, UniProt A1L3X0, HMDBP11730, locus 5q12.1); also called 3-keto acyl-CoA synthase ELOVL7, ELOVL fatty acid elongase 7, Very-long-chain 3-oxoacyl-CoA synthase 7, ELOVL FA elongase 7